4-Methylene-L-glutamate (cpd00495) in ModelSEED biochemistry

formula C6H8NO4, charge -1, mass 158.0; SMILES C=C(C[C@H]([NH3+])C(=O)[O-])C(=O)[O-]; InChIKey RCCMXKJGURLWPB-BYPYZUCNSA-M

Synonyms: (2S)-2-azaniumyl-4-methylenepentanedioate

KEGG C00651; MetaCyc CPD-1774; ChEBI 58733

Formed in:
- H2O + 4-Methylene-L-glutamine => NH3 + 4-Methylene-L-glutamate (rxn01957, EC 3.5.1.67)
Consumed in:
- ATP + NH3 + 4-Methylene-L-glutamate <=> PPi + AMP + H+ + 4-Methylene-L-glutamine (rxn01956, EC 6.3.1.7)
- 4-Methylene-L-glutamate => 4-Methylene-2-oxoglutarate (rxn01958)